Pathway: Adherens junction
KEGG reference pathway map04520
Class: Cellular Processes > Cellular community - eukaryotes

Cell-cell adherens junctions (AJs), the most common type of intercellular adhesions, are important for maintaining tissue architecture and cell polarity and can limit cell movement and proliferation. At AJs, E-cadherin serves as an essential cell adhesion molecules (CAMs). The cytoplasmic tail binds beta-catenin, which in turn binds alpha-catenin. Alpha-catenin is associated with F-actin bundles directly and indirectly. The integrity of the cadherin-catenin complex is negatively regulated by phosphorylation of beta-catenin by receptor tyrosine kinases (RTKs) and cytoplasmic tyrosine kinases (Fer, Fyn, Yes, and Src), which leads to dissociation of the cadherin-catenin complex. Integrity of this complex is positively regulated by beta -catenin phosphorylation by casein kinase II, and dephosphorylation by protein tyrosine phosphatases. Changes in the phosphorylation state of beta-catenin affect cell-cell adhesion, cell migration and the level of signaling beta-catenin. Wnt signaling acts as a positive regulator of beta-catenin by inhibiting beta-catenin degradation, which stabilizes beta-catenin, and causes its accumulation. Cadherin may acts as a negative regulator of signaling beta-catenin as it binds beta-catenin at the cell surface and thereby sequesters it from the nucleus. Nectins also function as CAMs at AJs, but are more highly concentrated at AJs than E-cadherin. Nectins transduce signals through Cdc42 and Rac, which reorganize the actin cytoskeleton, regulate the formation of AJs, and strengthen cell-cell adhesion.

Interactions and regulation
* NECTIN1 group (NECTIN1, NECTIN2, NECTIN3, NECTIN4) binds NECTIN1 group.
* NECTIN1 group activates PARD3.
* NECTIN1 group acts indirectly on SRC.
* SRC activates FARP2 by phosphorylation.
* SRC acts indirectly on RAC1/RAC2/RAC3.
* FARP2 activates CDC42.
* CDC42 activates WASL, WAS and IQGAP1.
* CDC42 acts indirectly on RAC1/RAC2/RAC3.
* WASL activates ACTB_G1.
* ACTB_G1 binds ACTN1_4, VCL, TJP1 and CTNNA.
* ACTN1_4 binds LMO7 and SSX2IP.
* LMO7 binds AF6.
* AF6 binds NECTIN1 group.
* AF6 activates ACTB_G1.
* SSX2IP binds AF6.
* CTNNA binds ACTN1_4, VCL and CTNNB1.
* VCL binds SORBS1.
* SORBS1 binds AF6.
* WAS activates ACTB_G1.
* IQGAP1 activates ACTB_G1.
* RAC1/RAC2/RAC3 activates IQGAP1 and the complex of WASF2/WASF1/WASF3 + BAIAP2.
* The complex of WASF2/WASF1/WASF3 + BAIAP2 activates ACTB_G1.
* CTNND1 activates RAC1 group (RAC1, CDC42, RAC2, RAC3).
* RAC1 group inhibits IQGAP1.
* ACP1 activates CTNNB1 by dephosphorylation.
* PTPRM activates CTNNB1 and CTNND1 by dephosphorylation.
* CDH1 binds CDH1 and CTNNB1.
* CSNK2A/CSNK2B activates CTNNB1 by phosphorylation.
* RHOA activates ACTB_G1.
* PTPRB activates CTNNB1 by dephosphorylation.
* PTPRF activates CTNNB1 by dephosphorylation.
* PTPN1 activates CTNNB1 by dephosphorylation.
* PTPN6 activates CTNND1 by dephosphorylation.
* PTPRJ activates CTNND1 by dephosphorylation.
* CTNND1 inhibits RHOA.
* TCF7 group (TCF7, TCF7L1, TCF7L2, LEF1) binds CTNNB1.
* IGF1R inhibits CTNNB1 by phosphorylation.
* CTNNB1 activates CTNNB1.
* CDH1 dissociates from CDH1 and CTNNB1.
* IQGAP1 inhibits CTNNB1.
* SRC inhibits CTNNB1 by phosphorylation.
* YES1 inhibits CTNND1 by phosphorylation.
* YES1 activates FYN and FER by phosphorylation.
* FER inhibits CTNNB1 and CTNND1 by phosphorylation.
* FYN inhibits CTNNB1 and CTNND1 by phosphorylation.
* CTNNA dissociates from CTNNB1 and ACTB_G1.
* CTNNA binds TJP1 and AF6.
* ACTB_G1 binds AF6.
* CDH5 binds CDH5.
* CDH5 binds CTNNB1.
* CTNNB1 binds CCM2.
* CCM2 binds PDCD10 and SMURF.
* SMURF inhibits RHOA by ubiquitination.
* RHOA activates ROCK1/ROCK2.
* ROCK1/ROCK2 activates MYL2 group (MYL2, MYL5, MYL7, MYL9, MYL10, MYL12, MYLPF) by phosphorylation.
* MET inhibits CTNND1 and CTNNB1 by phosphorylation.
* EGFR/ERBB2 inhibits CTNND1 and CTNNB1 by phosphorylation.
* EGFR/ERBB2 acts indirectly on ERK.
* ERK acts indirectly on SNAI2.
* FGFR1 acts indirectly on SNAI1.
* TGFBR2/TGFBR1 acts indirectly on SNAI1 and the complex of SMAD4 + SMAD3.
* HEG binds KRIT1.
* KRIT1 binds CCM2 and RAP1A/RAP1B.
* RAP1A/RAP1B binds the complex of RASIP1 + RADIL.
* ARHGAP29 binds RASIP1.
* ARHGAP29 inhibits RHOA.
* RASIP1 binds the complex of RASIP1 + RADIL.
* MAP3K7 activates NLK by phosphorylation.

Orthologs on the map
* catenin beta 1 (CTNNB1, K02105): human CTNNB1
* transcription factor 7 (TCF7, TCF-1, K02620): human TCF7
* casein kinase II subunit alpha (CSNK2A, K03097) [EC 2.7.11.1]: human CSNK2A1, CSNK2A2, CSNK2A3; budding yeast CKA1, CKA2
* casein kinase II subunit beta (CSNK2B, K03115): human CSNK2B; budding yeast CKB1, CKB2
* partitioning defective protein 3 (PARD3, K04237): human PARD3
* Ras-related protein Rap-1A (RAP1A, K04353): human RAP1A
* epidermal growth factor receptor (EGFR, ERBB1, K04361) [EC 2.7.10.1]: human EGFR
* fibroblast growth factor receptor 1 (FGFR1, CD331, K04362) [EC 2.7.10.1]: human FGFR1
* mitogen-activated protein kinase 1/3 (ERK, MAPK1_3, K04371) [EC 2.7.11.24]: human MAPK1, MAPK3; budding yeast FUS3, KSS1
* TGF-beta receptor type-2 (TGFBR2, K04388) [EC 2.7.11.30]: human TGFBR2
* Ras-related C3 botulinum toxin substrate 1 (RAC1, K04392): human RAC1
* cell division control protein 42 (CDC42, K04393): human CDC42; budding yeast CDC42
* mitogen-activated protein kinase kinase kinase 7 (MAP3K7, TAK1, K04427) [EC 2.7.11.25]: human MAP3K7
* nemo like kinase (NLK, K04468) [EC 2.7.11.24]: human NLK
* transcription factor 7-like 1 (TCF7L1, K04490): human TCF7L1
* transcription factor 7-like 2 (TCF7L2, K04491): human TCF7L2
* lymphoid enhancer-binding factor 1 (LEF1, K04492): human LEF1
* E1A/CREB-binding protein (EP300, CREBBP, K04498) [EC 2.3.1.48]: human CREBBP, EP300
* mothers against decapentaplegic homolog 4 (SMAD4, K04501): human SMAD4
* Ras homolog gene family, member A (RHOA, K04513): human RHOA; budding yeast RHO1
* Rho-associated protein kinase 1 (ROCK1, K04514) [EC 2.7.11.39]: human ROCK1, ROCK2
* insulin receptor (INSR, CD220, K04527) [EC 2.7.10.1]: human INSR
* TGF-beta receptor type-1 (TGFBR1, ALK5, K04674) [EC 2.7.11.30]: human TGFBR1
* E3 ubiquitin ligase SMURF1/2 (SMURF, K04678) [EC 2.3.2.26]: human SMURF1, SMURF2
* receptor tyrosine-protein kinase erbB-2 (ERBB2, HER2, K05083) [EC 2.7.10.1]: human ERBB2
* insulin-like growth factor 1 receptor (IGF1R, CD221, K05087) [EC 2.7.10.1]: human IGF1R
* proto-oncogene tyrosine-protein kinase Met (MET, HGFR, K05099) [EC 2.7.10.1]: human MET
* BAI1-associated protein 2 (BAIAP2, IRSP53, K05627): human BAIAP2
* cadherin 1, type 1, E-cadherin (CDH1, CDHE, K05689): human CDH1
* catenin (cadherin-associated protein), delta 1 (CTNND1, K05690): human CTNND1
* catenin alpha (CTNNA, K05691): human CTNNA1, CTNNA2, CTNNA3
* actin beta/gamma 1 (ACTB_G1, K05692): human ACTB, ACTG1
* receptor-type tyrosine-protein phosphatase mu (PTPRM, K05693) [EC 3.1.3.48]: human PTPRM
* receptor-type tyrosine-protein phosphatase beta (PTPRB, PTPB, K05694) [EC 3.1.3.48]: human PTPRB
* receptor-type tyrosine-protein phosphatase F (PTPRF, LAR, K05695) [EC 3.1.3.48]: human PTPRF
* tyrosine-protein phosphatase non-receptor type 1 (PTPN1, PTP1B, K05696) [EC 3.1.3.48]: human PTPN1
* tyrosine-protein phosphatase non-receptor type 6 (PTPN6, SHP1, K05697) [EC 3.1.3.48]: human PTPN6
* receptor-type tyrosine-protein phosphatase eta (PTPRJ, DEP1, K05698) [EC 3.1.3.48]: human PTPRJ
* actinin alpha 1/4 (ACTN1_4, K05699): human ACTN4, ACTN1, ACTN2, ACTN3
* vinculin (VCL, K05700): human VCL
* tight junction protein 1 (TJP1, ZO1, K05701): human TJP1
* afadin (AF6, MLLT4, K05702): human AFDN
* tyrosine-protein kinase Fyn (FYN, K05703) [EC 2.7.10.2]: human FYN
* tyrosine-protein kinase Src (SRC, K05704) [EC 2.7.10.2]: human SRC
* tyrosine-protein kinase Yes (YES1, K05705) [EC 2.7.10.2]: human YES1
* snail 2 (SNAI2, SLUG, K05706): human SNAI2
* snail 1 (SNAI1, K05707): human SNAI1
* Wiskott-Aldrich syndrome protein (WAS, K05747): human WAS, WASL
* WAS protein family, member 2 (WASF2, K05748): human WASF2
* WAS protein family, member 1 (WASF1, K05753): human WASF1
* poliovirus receptor-related protein 1 (NECTIN1, PVRL1, K06081): human NECTIN1
* FERM, RhoGEF and pleckstrin domain protein 2 (FARP2, FRG, K06082): human FARP2
* WAS protein family, member 3 (WASF3, K06083): human WASF3
* F-box protein 20 (LMO7, FBXO20, K06084): human LMO7
* synovial sarcoma, X breakpoint 2 interacting protein (SSX2IP, ADIP, K06085): human SSX2IP
* sorbin and SH3 domain containing protein 1 (SORBS1, SH3D5, K06086): human SORBS1
* poliovirus receptor-related protein 2 (NECTIN2, PVRL2, K06531): human NECTIN2
* cadherin 5, type 2, VE-cadherin (CDH5, CD144, K06533): human CDH5
* poliovirus receptor-related protein 3 (NECTIN3, PVRL3, K06592): human NECTIN3
* poliovirus receptor-related 4 (NECTIN4, PVRL4, K06593): human NECTIN4
* Ras-related protein Rap-1B (RAP1B, K07836): human RAP1B; budding yeast RSR1
* Ras-related C3 botulinum toxin substrate 2 (RAC2, K07860): human RAC2
* Ras-related C3 botulinum toxin substrate 3 (RAC3, K07861): human RAC3
* tyrosine-protein kinase Fer (FER, TYK3, K08889) [EC 2.7.10.2]: human FER
* myosin regulatory light chain 2 (MYL2, K10351): human MYL2
* myosin regulatory light chain 5 (MYL5, K12753): human MYL5
* myosin regulatory light chain 7 (MYL7, K12754): human MYL7
* myosin regulatory light chain 9 (MYL9, K12755): human MYL9
* myosin regulatory light chain 10 (MYL10, K12756): human MYL10
* myosin regulatory light chain 12 (MYL12, K12757): human MYL12B, MYL12A
* fast skeletal myosin light chain 2 (MYLPF, K12758): human MYL11
* low molecular weight phosphotyrosine protein phosphatase (ACP1, K14394) [EC 3.1.3.2, 3.1.3.48]: human ACP1; budding yeast LTP1
* Ras GTPase-activating-like protein IQGAP1 (IQGAP1, K16848): human IQGAP1
* Rho-associated protein kinase 2 (ROCK2, K17388) [EC 2.7.11.39]: human ROCK2
* Krev interaction trapped protein 1 (KRIT1, CCM1, K17705): human KRIT1
* programmed cell death protein 10 (PDCD10, CCM3, K18269): human PDCD10
* Rho GTPase-activating protein 29 (ARHGAP29, K20644): human ARHGAP29
* mothers against decapentaplegic homolog 3 (SMAD3, K23605): human SMAD3
* neural Wiskott-Aldrich syndrome protein (WASL, K23612): human WASL; budding yeast LAS17
* protein HEG (HEG, K24472): human HEG1
* cerebral cavernous malformations 2 (CCM2, K26416): human CCM2
* Ras-interacting protein 1 (RASIP1, K26417): human RASIP1
* Ras-associating and dilute domain-containing protein (RADIL, K26418): human RADIL

Related pathways
* MAPK signaling pathway (map04010)
* Cytokine-cytokine receptor interaction (map04060)
* Wnt signaling pathway (map04310)
* TGF-beta signaling pathway (map04350)
* Tight junction (map04530)
* Regulation of actin cytoskeleton (map04810)

Cross-references
* GO: 0005912

References
* Nelson WJ and Nusse R. Convergence of Wnt, beta-catenin, and cadherin pathways. Science 303:1483-7 (2004) doi:10.1126/science.1094291
* Potter E et al. The cadherin-catenin system: implications for growth and differentiation of endocrine tissues. Endocr Rev 20:207-39 (1999) doi:10.1210/edrv.20.2.0362
* Beavon IR. The E-cadherin-catenin complex in tumour metastasis: structure, function and regulation. Eur J Cancer 36:1607-20 (2000) doi:10.1016/S0959-8049(00)00158-1
* Reynolds AB and Roczniak-Ferguson A. Emerging roles for p120-catenin in cell adhesion and cancer. Oncogene 23:7947-56 (2004) doi:10.1038/sj.onc.1208161
* Angst BD et al. The cadherin superfamily: diversity in form and function. J Cell Sci 114:629-41 (2001)
* Lilien J et al. Turn-off, drop-out: functional state switching of cadherins. Dev Dyn 224:18-29 (2002) doi:10.1002/dvdy.10087
* Piedra J et al. p120 Catenin-associated Fer and Fyn tyrosine kinases regulate beta-catenin Tyr-142 phosphorylation and beta-catenin-alpha-catenin Interaction. Mol Cell Biol 23:2287-97 (2003) doi:10.1128/MCB.23.7.2287-2297.2003
* Conacci-Sorrell M et al. Autoregulation of E-cadherin expression by cadherin-cadherin interactions: the roles of beta-catenin signaling, Slug, and MAPK. J Cell Biol 163:847-57 (2003) doi:10.1083/jcb.200308162
* Ciruna B and Rossant J. FGF signaling regulates mesoderm cell fate specification and morphogenetic movement at the primitive streak. Dev Cell 1:37-49 (2001) doi:10.1016/S1534-5807(01)00017-X
* Peinado H et al. Transforming growth factor beta-1 induces snail transcription factor in epithelial cell lines: mechanisms for epithelial mesenchymal transitions. J Biol Chem 278:21113-23 (2003) doi:10.1074/jbc.M211304200
* Labbe E et al. Association of Smads with lymphoid enhancer binding factor 1/T cell-specific factor mediates cooperative signaling by the transforming growth factor-beta and wnt pathways. Proc Natl Acad Sci U S A 97:8358-63 (2000) doi:10.1073/pnas.150152697
* Nakanishi H and Takai Y. Roles of nectins in cell adhesion, migration and polarization. Biol Chem 385:885-92 (2004) doi:10.1515/BC.2004.116
* Irie K et al. Roles and modes of action of nectins in cell-cell adhesion. Semin Cell Dev Biol 15:643-56 (2004) doi:10.1016/j.semcdb.2004.09.002
* PubMed ids linked to this entry: 10204118, 10890911, 10959047, 11171368, 11703922, 11984870, 12640114, 12665527, 14623871, 15001769, 15489912, 15551862, 15561584
